Relations of Homo sapiens H3-3B in Comparative Toxicogenomics Database, through Pathway Commons
This database curates links between chemicals and genes. Its gene-to-gene pairs are inferred by rule, often only because both genes are linked to the same chemical, so the cited papers may not show a direct effect.

H3-3B has its expression controlled by NOG [PMID 27188386]; PPARA [PMID 19710929].
H3-3B has its state changed by AQP7 [PMID 11972053, 32406909]; AQP9 [PMID 11972053, 19341753, 32406909]; AS3MT [PMID 28537708, 32406909]; CTSL [PMID 23968587, 32406909]; GSTO1 [PMID 16930657, 32406909]; PNP [PMID 12928150, 19248796, 32406909]; SLCO1B1 [PMID 16479312, 32406909].
H3-3B is affected by 17beta-estradiol [PMID 19167446]; 2,3,7,8-tetrachlorodibenzodioxine [PMID 22574217]; 2-methylcholine [PMID 21179406]; Arsenic [PMID 25304211]; CGP 52608 [PMID 28238834]; Delta(9)-tetrahydrocannabinol [PMID 29691375, 32103029]; Enterolactone [PMID 19167446]; N(alpha)-methyl-L-tryptophan [PMID 31054353]; Resveratrol [PMID 23557933]; Zinc deficiency [PMID 18593933]; acrolein [PMID 32699268]; all-trans-retinoic acid [PMID 7501971, 17185360, 17428788, 17761849, 17851529, 22879880 and 3 more]; alpha-pinene [PMID 32699268]; arsenite(3-) [PMID 32406909]; benzo[a]pyrene diol epoxide I [PMID 19150397]; bisphenol A [PMID 30903817, 33670352]; cadmium atom [PMID 35301059]; carbamazepine [PMID 25979313]; cisplatin [PMID 27392435]; copper(II) sulfate [PMID 19549813]; coumestrol [PMID 19167446]; dicrotophos [PMID 28302478]; dorsomorphin [PMID 27188386]; doxorubicin [PMID 29803840]; formaldehyde [PMID 20655997, 28937961].
H3-3B is affected by methotrexate [PMID 24449571]; ozone [PMID 32699268, 35430440]; paracetamol [PMID 22230336]; pinosylvin [PMID 23333577]; pirinixic acid [PMID 19710929]; rigosertib [PMID 22351695]; silicon dioxide [PMID 25351596]; trichostatin A [PMID 24935251, 26272509, 27188386]; valproic acid [PMID 25979313, 29154799]; volatile organic compound [PMID 32699268].
H3-3B is in a complex with EGR2; G3BP1; H3-3A; RORA; S100A10.